A drug group

Name of this drug group: Indium (111In) pentetic acid
KEGG drug group DG01189

Members:
  D04524  Indium In 111 altumomab pentetate (USAN)
  D04527  Indium In 111 pentetate (USP); Indium (111In) diethylenetriamine pentaacetate injection (JAN)  <JP>
  D05421  Pentetate indium disodium In 111 (USAN)  <US>

Comment:
  ATC code: V09AX01
